A mathematical model

Component membrane
  values: V = -74.2525 millivolt, R = 8314 millijoule per mole kelvin, T = 306.15 kelvin, F = 96487 coulomb per mole, Cm = 0.05 nanoF, stim_start = 0.1 second, stim_end = 1e+08 second, stim_period = 1 second, stim_duration = 0.006 second, stim_amplitude = -280 picoA
  i_Stim = {stim_amplitude if time >= stim_start and time <= stim_end and time - stim_start - floor((time - stim_start) / stim_period) * stim_period <= stim_duration; otherwise 0}
  d(V)/dtime = (-1) / Cm * (i_Stim + i_Na + i_Ca_L + i_t + i_sus + i_K1 + i_Kr + i_Ks + i_B_Na + i_B_Ca + i_NaK + i_CaP + i_NaCa)
Component sodium_current
  values: P_Na = 0.0016 nanolitre per second
  i_Na = P_Na * m^3 * (0.9 * h1 + 0.1 * h2) * Na_c * V * F^2 / (R * T) * (exp((V - E_Na) * F / (R * T)) - 1) / (exp(V * F / (R * T)) - 1)
  E_Na = R * T / F * ln(Na_c / Na_i)
Component sodium_current_m_gate
  values: m = 0.0032017
  d(m)/dtime = (m_infinity - m) / tau_m
  m_infinity = 1 / (1 + exp((V + 27.12) / (-8.21)))
  tau_m = 4.2e-05 * exp(-((V + 25.57) / 28.8)^2) + 2.4e-05
Component sodium_current_h1_gate
  values: h1 = 0.8814
  d(h1)/dtime = (h_infinity - h1) / tau_h1
  h_infinity = 1 / (1 + exp((V + 63.6) / 5.3))
  tau_h1 = 0.03 / (1 + exp((V + 35.1) / 3.2)) + 0.0003
Component sodium_current_h2_gate
  values: h2 = 0.8742
  d(h2)/dtime = (h_infinity - h2) / tau_h2
  tau_h2 = 0.12 / (1 + exp((V + 35.1) / 3.2)) + 0.003
Component L_type_Ca_channel
  values: g_Ca_L = 6.75 nanoS, E_Ca_app = 60 millivolt, k_Ca = 0.025 millimolar
  i_Ca_L = g_Ca_L * d_L * (f_Ca * f_L_1 + (1 - f_Ca) * f_L_2) * (V - E_Ca_app)
  f_Ca = Ca_d / (Ca_d + k_Ca)
Component L_type_Ca_channel_d_L_gate
  values: d_L = 1.3005e-05
  d(d_L)/dtime = (d_L_infinity - d_L) / tau_d_L
  d_L_infinity = 1 / (1 + exp((V + 9) / (-5.8)))
  tau_d_L = 0.0027 * exp(-((V + 35) / 30)^2) + 0.002
Component L_type_Ca_channel_f_L1_gate
  values: f_L_1 = 0.9986
  d(f_L_1)/dtime = (f_L_infinity - f_L_1) / tau_f_L1
  f_L_infinity = 1 / (1 + exp((V + 27.4) / 7.1))
  tau_f_L1 = 0.161 * exp(-((V + 40) / 14.4)^2) + 0.01
Component L_type_Ca_channel_f_L2_gate
  values: f_L_2 = 0.9986
  d(f_L_2)/dtime = (f_L_infinity - f_L_2) / tau_f_L2
  tau_f_L2 = 1.3323 * exp(-((V + 40) / 14.2)^2) + 0.0626
Component Ca_independent_transient_outward_K_current
  values: g_t = 7.5 nanoS
  i_t = g_t * r * s * (V - E_K)
  E_K = R * T / F * ln(K_c / K_i)
Component Ca_independent_transient_outward_K_current_r_gate
  values: r = 0.0010678
  d(r)/dtime = (r_infinity - r) / tau_r
  r_infinity = 1 / (1 + exp((V - 1) / (-11)))
  tau_r = 0.0035 * exp(-(V / 30)^2) + 0.0015
Component Ca_independent_transient_outward_K_current_s_gate
  values: s = 0.949
  d(s)/dtime = (s_infinity - s) / tau_s
  s_infinity = 1 / (1 + exp((V + 40.5) / 11.5))
  tau_s = 0.4812 * exp(-((V + 52.45) / 14.97)^2) + 0.01414
Component sustained_outward_K_current
  values: g_sus = 2.75 nanoS
  i_sus = g_sus * r_sus * s_sus * (V - E_K)
Component sustained_outward_K_current_r_sus_gate
  values: r_sus = 0.00015949
  d(r_sus)/dtime = (r_sus_infinity - r_sus) / tau_r_sus
  r_sus_infinity = 1 / (1 + exp((V + 4.3) / (-8)))
  tau_r_sus = 0.009 / (1 + exp((V + 5) / 12)) + 0.0005
Component sustained_outward_K_current_s_sus_gate
  values: s_sus = 0.9912
  d(s_sus)/dtime = (s_sus_infinity - s_sus) / tau_s_sus
  s_sus_infinity = 0.4 / (1 + exp((V + 20) / 10)) + 0.6
  tau_s_sus = 0.047 / (1 + exp((V + 60) / 10)) + 0.3
Component delayed_rectifier_K_currents
  values: g_Ks = 1 nanoS, g_Kr = 0.5 nanoS
  i_Ks = g_Ks * n * (V - E_K)
  i_Kr = g_Kr * p_a * p_i * (V - E_K)
Component delayed_rectifier_K_currents_n_gate
  values: n = 0.0048357
  d(n)/dtime = (n_infinity - n) / tau_n
  n_infinity = 1 / (1 + exp((V - 19.9) / (-12.7)))
  tau_n = 0.7 + 0.4 * exp(-((V - 20) / 20)^2)
Component delayed_rectifier_K_currents_pa_gate
  values: p_a = 0.0001
  d(p_a)/dtime = (p_a_infinity - p_a) / tau_p_a
  p_a_infinity = 1 / (1 + exp((V + 15) / (-6)))
  tau_p_a = 0.03118 + 0.21718 * exp(-((V + 20.1376) / 22.1996)^2)
Component delayed_rectifier_K_currents_pi_gate
  p_i = 1 / (1 + exp((V + 55) / 24))
Component inward_rectifier
  values: g_K1 = 3 nanoS
  i_K1 = g_K1 * (K_c / 1)^0.4457 * (V - E_K) / (1 + exp(1.5 * (V - E_K + 3.6) * F / (R * T)))
Component background_currents
  values: g_B_Na = 0.060599 nanoS, g_B_Ca = 0.078681 nanoS
  i_B_Na = g_B_Na * (V - E_Na)
  i_B_Ca = g_B_Ca * (V - E_Ca)
  E_Ca = R * T / (2 * F) * ln(Ca_c / Ca_i)
Component sodium_potassium_pump
  values: k_NaK_K = 1 millimolar, k_NaK_Na = 11 millimolar, i_NaK_max = 70.8253 picoA
  i_NaK = i_NaK_max * K_c / (K_c + k_NaK_K) * Na_i^1.5 / (Na_i^1.5 + k_NaK_Na^1.5) * (V + 150) / (V + 200)
Component sarcolemmal_calcium_pump_current
  values: i_CaP_max = 4 picoA, k_CaP = 0.0002 millimolar
  i_CaP = i_CaP_max * Ca_i / (Ca_i + k_CaP)
Component Na_Ca_ion_exchanger_current
  values: k_NaCa = 0.0374842 picoA per millimolar 4, d_NaCa = 0.0003 per millimolar 4, gamma = 0.45
  i_NaCa = k_NaCa * (Na_i^3 * Ca_c * exp(gamma * F * V / (R * T)) - Na_c^3 * Ca_i * exp((gamma - 1) * V * F / (R * T))) / (1 + d_NaCa * (Na_c^3 * Ca_i + Na_i^3 * Ca_c))
Component intracellular_ion_concentrations
  values: Na_i = 8.5547 millimolar, Ca_i = 6.729e-05 millimolar, K_i = 129.435 millimolar, Ca_d = 7.2495e-05 millimolar, phi_Na_en = -1.68 picoA, Vol_i = 0.005884 nanolitre, tau_di = 0.01 second
  Vol_d = 0.02 * Vol_i
  d(Na_i)/dtime = (-(i_Na + i_B_Na + 3 * i_NaK + 3 * i_NaCa + phi_Na_en)) / (Vol_i * F)
  d(K_i)/dtime = (-(i_t + i_sus + i_K1 + i_Kr + i_Ks - 2 * i_NaK)) / (Vol_i * F)
  d(Ca_i)/dtime = (-(-i_di + i_B_Ca + i_CaP - 2 * i_NaCa + i_up - i_rel)) / (2 * Vol_i * F) - (0.08 * dOTCdt + 0.16 * dOTMgCdt + 0.045 * dOCdt)
  d(Ca_d)/dtime = (-(i_Ca_L + i_di)) / (2 * Vol_d * F)
  i_di = (Ca_d - Ca_i) * 2 * F * Vol_d / tau_di
Component intracellular_Ca_buffering
  values: O_C = 0.0275, O_TC = 0.0133, O_TMgC = 0.1961, O_TMgMg = 0.7094, Mg_i = 2.5 millimolar
  d(O_C)/dtime = 200000 * Ca_i * (1 - O_C) - 476 * O_C
  dOCdt = d(O_C)/dtime
  d(O_TC)/dtime = 78400 * Ca_i * (1 - O_TC) - 392 * O_TC
  dOTCdt = d(O_TC)/dtime
  d(O_TMgC)/dtime = 200000 * Ca_i * (1 - O_TMgC - O_TMgMg) - 6.6 * O_TMgC
  dOTMgCdt = d(O_TMgC)/dtime
  d(O_TMgMg)/dtime = 2000 * Mg_i * (1 - O_TMgC - O_TMgMg) - 666 * O_TMgMg
Component cleft_space_ion_concentrations
  values: Na_c = 130.011 millimolar, Ca_c = 1.8147 millimolar, K_c = 5.3581 millimolar, tau_Na = 14.3 second, tau_K = 10 second, tau_Ca = 24.7 second, Na_b = 130 millimolar, Ca_b = 1.8 millimolar, K_b = 5.4 millimolar
  Vol_c = 0.136 * Vol_i
  d(Na_c)/dtime = (Na_b - Na_c) / tau_Na + (i_Na + i_B_Na + 3 * i_NaK + 3 * i_NaCa + phi_Na_en) / (Vol_c * F)
  d(K_c)/dtime = (K_b - K_c) / tau_K + (i_t + i_sus + i_K1 + i_Kr + i_Ks - 2 * i_NaK) / (Vol_c * F)
  d(Ca_c)/dtime = (Ca_b - Ca_c) / tau_Ca + (i_Ca_L + i_B_Ca + i_CaP - 2 * i_NaCa) / (2 * Vol_c * F)
Component Ca_handling_by_the_SR
  values: I_up_max = 2800 picoA, k_cyca = 0.0003 millimolar, k_srca = 0.5 millimolar, k_xcs = 0.4, alpha_rel = 200000 picoA per millimolar, Ca_rel = 0.6465 millimolar, Ca_up = 0.6646 millimolar, Vol_up = 0.0003969 nanolitre, Vol_rel = 4.41e-05 nanolitre, r_recov = 0.815 per second, O_Calse = 0.4369, F1 = 0.4284, F2 = 0.0028, tau_tr = 0.01 second, k_rel_i = 0.0003 millimolar, k_rel_d = 0.003 millimolar
  i_up = I_up_max * (Ca_i / k_cyca - k_xcs^2 * Ca_up / k_srca) / ((Ca_i + k_cyca) / k_cyca + k_xcs * (Ca_up + k_srca) / k_srca)
  i_tr = (Ca_up - Ca_rel) * 2 * F * Vol_rel / tau_tr
  i_rel = alpha_rel * (F2 / (F2 + 0.25))^2 * (Ca_rel - Ca_i)
  d(O_Calse)/dtime = 480 * Ca_rel * (1 - O_Calse) - 400 * O_Calse
  d(Ca_rel)/dtime = (i_tr - i_rel) / (2 * Vol_rel * F) - 31 * d(O_Calse)/dtime
  d(Ca_up)/dtime = (i_up - i_tr) / (2 * Vol_up * F)
  d(F1)/dtime = r_recov * (1 - F1 - F2) - r_act * F1
  d(F2)/dtime = r_act * F1 - r_inact * F2
  r_act = 203.8 * ((Ca_i / (Ca_i + k_rel_i))^4 + (Ca_d / (Ca_d + k_rel_d))^4)
  r_inact = 33.96 + 339.6 * (Ca_i / (Ca_i + k_rel_i))^4

This is Mathematical model of an adult human atrial cell: the role of K+ currents in repolarization (CellML model, repository ComputationalPhysiology/odezoo).

Publication: PMID 9440706

This CellML model runs in both PCEnv and COR to recreate the published results. The units have been checked and they are consistent.
ABSTRACT: We have developed a mathematical model of the human atria myocyte based on averaged voltage-clamp data recorded from isolated single myocytes. Our model consists of a Hodgkin-Huxley-type equivalent circuit for the sarcolemma, coupled with a fluid compartment model, which accounts for changes in ionic concentrations in the cytoplasm as well as in the sarcoplasmic reticulum. This formulation can reconstruct action potential data that are representative of recordings from a majority of human atrial cells in our laboratory and therefore provides a biophysically based account of the underlying ionic currents. This work is based in part on a previous model of the rabbit atrial myocyte published by our group and was motivated by differences in some of the repolarizing currents between human and rabbit atrium. We have therefore given particular attention to the sustained outward K+ current (I[sus]), which putatively has a prominent role in determining the duration of the human atrial action potential. Our results demonstrate that the action potential shape during the peak and plateau phases is determined primarily by transient outward K+ current, I(sus) and L-type Ca2+ current (I[Ca,L]) and that the role of I(sus) in the human atrial action potential can be modulated by the baseline sizes of I(Ca,L), I(sus) and the rapid delayed rectifier K+ current. As a result, our simulations suggest that the functional role of I(sus) can depend on the physiological/disease state of the cell.
The original paper reference is cited below:
Mathematical model of an adult human atrial cell: the role of K+ currents in repolarization, Nygren A, Fiset C, Firek L, Clark JW, Lindblad DS, Clark RB and Giles WR, 1998,Circulation Research, 82, 63-81. PubMed ID: 9440706